Corynebacterium tuberculostearicum strain DSM 44922 (BioModels MODEL2407310001): Phenylalanine, tyrosine and tryptophan biosynthesis
Organism: Corynebacterium tuberculostearicum
20 reactions and 22 genes.
The model assigns no subsystems; reactions are grouped by the KEGG pathway of their KEGG reaction, so a group may be only a fragment of its pathway.

- D-Erythrose 4-phosphate + H2O + Phosphoenolpyruvate -> 2-Dehydro-3-deoxy-D-arabino-heptonate 7-phosphate + Phosphate in the cytosol. 3-deoxy-D-arabino-heptulosonate 7-phosphate synthetase (EC 2.5.1.54), encoded by WP_179386727.1.
- 2-Dehydro-3-deoxy-D-arabino-heptonate 7-phosphate -> 3-Dehydroquinate + Phosphate in the cytosol. 3-dehydroquinate synthase (EC 4.2.3.4), encoded by I6I74_RS11570 [WP_179386561_1].
- 3-Dehydroquinate -> 3-Dehydroshikimate + H2O in the cytosol. 3-dehydroquinate dehydratase, irreversible (EC 4.2.1.10), encoded by WP_179386560.1 or WP_179387042.1.
- 3-Dehydroshikimate + H+ + Nicotinamide adenine dinucleotide phosphate - reduced <-> Nicotinamide adenine dinucleotide phosphate + Shikimate in the cytosol. Shikimate dehydrogenase (EC 1.1.1.25, 1.1.1.282), encoded by WP_179386564.1.
- ATP + Shikimate -> ADP + H+ + Shikimate 5-phosphate in the cytosol. Shikimate kinase (EC 2.7.1.71), encoded by WP_005328489.1.
- Phosphoenolpyruvate + Shikimate 5-phosphate <-> 5-O-(1-Carboxyvinyl)-3-phosphoshikimate + Phosphate in the cytosol. 3-phosphoshikimate 1-carboxyvinyltransferase (EC 2.5.1.19), encoded by WP_179387522.1.
- 5-O-(1-Carboxyvinyl)-3-phosphoshikimate -> Chorismate + Phosphate in the cytosol. Chorismate synthase (EC 4.2.3.5), encoded by WP_179386562.1.
- Chorismate + L-Glutamine -> Anthranilate + L-Glutamate + H+ + Pyruvate in the cytosol. Anthranilate synthase (EC 4.1.3.27), encoded by WP_179387120.1 or I6I74_RS04810 [WP_179387138_1] or (WP_179387119.1 and WP_179387121.1) or (WP_179387120.1 and WP_179387121.1).
- Anthranilate + 5-Phospho-alpha-D-ribose 1-diphosphate -> Diphosphate + N-(5-Phospho-D-ribosyl)anthranilate in the cytosol. Anthranilate phosphoribosyltransferase (EC 2.4.2.18), encoded by WP_179387119.1 or WP_179387120.1.
- N-(5-Phospho-D-ribosyl)anthranilate -> 1-(2-Carboxyphenylamino)-1-deoxy-D-ribulose 5-phosphate in the cytosol. Phosphoribosylanthranilate isomerase (irreversible) (EC 5.3.1.24), encoded by hisH [WP_179386690_1] or WP_179387118.1.
- 1-(2-Carboxyphenylamino)-1-deoxy-D-ribulose 5-phosphate + H+ -> C'-(3-Indolyl)-glycerol 3-phosphate + CO2 + H2O in the cytosol. Indole-3-glycerol-phosphate synthase (EC 4.1.1.48), encoded by WP_179386685.1 or WP_179387118.1.
- C'-(3-Indolyl)-glycerol 3-phosphate + L-Serine -> Glyceraldehyde 3-phosphate + H2O + L-Tryptophan in the cytosol. Tryptophan synthase (indoleglycerol phosphate) (EC 4.2.1.20), encoded by WP_179387117.1 or (WP_179387116.1 and WP_179387117.1).
- C'-(3-Indolyl)-glycerol 3-phosphate -> Glyceraldehyde 3-phosphate + Indole in the cytosol. Tryptophan synthase (indoleglycerol phosphate) (EC 4.1.2.8, 4.2.1.20), encoded by WP_179387117.1 or (WP_179387116.1 and WP_179387117.1).
- Indole + L-Serine -> H2O + L-Tryptophan in the cytosol. Tryptophan synthase (indole) (EC 4.2.1.122, 4.2.1.20), encoded by WP_179387117.1 or (WP_179387116.1 and WP_179387117.1).
- 2-Oxoglutarate + L-Phenylalanine <-> L-Glutamate + Phenylpyruvate in the cytosol. Phenylalanine transaminase (EC 2.6.1.1, 2.6.1.5, 2.6.1.57, 2.6.1.9), encoded by WP_179387070.1 or WP_179387426.1.
- 2-Oxoglutarate + L-Tyrosine <-> 3-(4-Hydroxyphenyl)pyruvate + L-Glutamate in the cytosol. Tyrosine transaminase (EC 2.6.1.1, 2.6.1.5, 2.6.1.57, 2.6.1.9), encoded by WP_179387070.1 or WP_179387426.1.
- Chorismate + Ammonium -> Anthranilate + H2O + H+ + Pyruvate in the cytosol. Anthranilate synthase 2 (EC 4.1.3.27), encoded by I6I74_RS04810 [WP_179387138_1].
- Chorismate -> Prephenate in the cytosol. Chorismate mutase (EC 5.4.99.5), encoded by WP_179386220.1.
- Nicotinamide adenine dinucleotide + Prephenate -> 3-(4-Hydroxyphenyl)pyruvate + CO2 + Nicotinamide adenine dinucleotide - reduced in the cytosol. Prephenate dehydrogenase (EC 1.3.1.12), encoded by WP_179387268.1.
- H+ + Prephenate -> CO2 + H2O + Phenylpyruvate in the cytosol. Prephenate dehydratase (EC 4.2.1.51, 4.2.1.91), encoded by WP_005325381.1.